# ARFIP1 (ARF interacting protein 1)

Organism: Homo sapiens
Source: PhosphoSitePlus regulatory sites

Modified sites with a known effect (2):
- S100 phosphorylation: LELVRKWsLNTYKCT | domain Arfaptin | function: molecular association, regulation; intracellular localization | protein binding: arfaptin 2 (disrupted) | note: dissociation from trans-Golgi network;  inhibits intracellular localization of TGN | PMID 23695357
- S132 phosphorylation: LELVRKWsLNTYKCT | domain Arfaptin | function: molecular association, regulation; intracellular localization | protein binding: ARF1 (disrupted) | note: critical for localization of ARFIP1 to Golgi; regulates insulin secretion; regulates retrograde transport | PMID 22981988; 25789876

Protein type: G protein regulator, misc.
UniProt: P53367-2
